cAMP signaling pathway
Signed signalling graph, receptors to effectors. Organism: Homo sapiens.

- prostaglandin E2 activates (+) CHRM1; ADCYAP1R1
- CAMK4 (any of CAMK4, CAMK2A, CAMK2B, CAMK2D, CAMK2G) inhibits (-) ADCY1; PDE3A
- dopamine activates (+) CHRM1; ADCYAP1R1
- serotonin activates (+) CHRM1; ADCYAP1R1
- (R)-adrenaline activates (+) CHRM1; ADCYAP1R1
- adenosine activates (+) CHRM1; ADCYAP1R1
- (R)-noradrenaline activates (+) CHRM1; ADCYAP1R1
- Vasoactive intestinal peptide activates (+) ADCYAP1R1
- C20792 activates (+) ADCYAP1R1
- FSHB activates (+) ADCYAP1R1
- Atrial natriuretic peptide activates (+) ADCYAP1R1
- (R)-3-hydroxybutyrate activates (+) CHRM1
- C20793 activates (+) CHRM1
- succinic acid activates (+) CHRM1
- oxytocin activates (+) CHRM1
- prostaglandin I2 activates (+) ADCYAP1R1
- acetylcholine activates (+) CHRM1
- gamma-aminobutyric acid activates (+) CHRM1
- NFKB1 (any of NFKB1, RELA) activates (+) AMH
- hydrogencarbonate activates (+) ADCY10
- calcium atom activates (+) ADCY10
- ADCY10 activates (+) 3',5'-cyclic AMP
- Endothelin-1 activates (+) CHRM1
- Neuropeptide Y activates (+) CHRM1
- somatostatin activates (+) CHRM1
- (S)-lactic acid activates (+) CHRM1
- NPY activates (+) CHRM1
- GHRL activates (+) CHRM1
- CHRM1 (any of CHRM1, CHRM2, ADORA1, ADRB2, DRD2, EDNRA, GABBR1, GHSR, HCAR1, FFAR2, HTR1A, HTR1B, HTR1D, HTR1E, HTR1F, HCAR2, NPY1R, OXTR, SUCNR1, PTGER3, SSTR1, SSTR2, SSTR5, HCAR3, GABBR2) activates (+) GNAI1
- GNAI1 (any of GNAI1, GNAI2, GNAI3) inhibits (-) ADCY1
- Glucagon-like peptide 1 activates (+) ADCYAP1R1
- Glucose-dependent insulinotropic peptide activates (+) ADCYAP1R1
- Pituitary adenylate cyclase-activating peptide-38 activates (+) ADCYAP1R1
- C18182 activates (+) ADCYAP1R1
- corticotropin activates (+) ADCYAP1R1
- ADCYAP1R1 (any of ADCYAP1R1, ADORA2A, GPR119, ADRB1, DRD1, DRD5, FSHR, GIPR, GLP1R, HTR4, HTR6, MC2R, NPR1, PTGER2, TSHR, VIPR2) activates (+) GNAS
- GNAS activates (+) ADCY1
- ADCY1 (any of ADCY1, ADCY2, ADCY3, ADCY5, ADCY6, ADCY7, ADCY8, ADCY9, ADCY4) activates (+) 3',5'-cyclic AMP
- 3',5'-cyclic AMP activates (+) HCN4; PRKACA; RAPGEF3
- RAPGEF3 (any of RAPGEF3, RAPGEF4) activates (+) RAP1A; MAPK8; RRAS2
- RRAS2 (any of RRAS2, RRAS) activates (+) PLCE1; PLD1
- PLD1 (any of PLD1, PLD2) activates (+) phosphatidic acid
- MAPK8 (any of MAPK8, MAPK9, MAPK10) activates (+) Biological rhythms
- RAP1A (any of RAP1A, RAP1B) activates (+) TIAM1; VAV3; PIK3R5; RAF1; ARAP3; BRAF; PLCE1; MLLT4
- MLLT4 activates (+) Cell adhesion
- PLCE1 activates (+) diglyceride; 1D-myo-inositol 1,4,5-trisphosphate
- BRAF activates (+) MAP2K1
- ARAP3 inhibits (-) RHOA
- RHOA activates (+) Host-virus interaction
- PIK3R5 (any of PIK3R5, PIK3CA, PIK3CB, PIK3CD, PIK3CG, PIK3R1, PIK3R2, PIK3R3) activates (+) AKT3
- AKT3 (any of AKT3, AKT1, AKT2) activates (+) Glycogen biosynthesis
- VAV3 (any of VAV3, VAV1, VAV2) activates (+) RAC1
- TIAM1 activates (+) RAC1
- RAC1 (any of RAC1, RAC2, RAC3) activates (+) PAK1
- PAK1 activates (+) Exocytosis
- PRKACA (any of PRKACA, PRKACB, PRKACG) activates (+) PPP1R1B; NFKBIA NFKB1; SLC9A1; CACNA1C; PLN; CFTR; RYR2; ATP2B1; CREB3 CREBBP; PDE3A; PPARA; SOX9; ATP1B4 FXYD1; GRIA1; GRIN3A; ORAI1
- PRKACA (any of PRKACA, PRKACB, PRKACG) inhibits (-) RAF1; RHOA; BAD; GLI3; NFATC1
- NFATC1 activates (+) F2R
- F2R activates (+) Blood coagulation
- GLI3 activates (+) GLI1; PTCH1; HHIP
- GLI1 activates (+) Transcription regulation
- BAD activates (+) Apoptosis
- RHOA activates (+) ROCK1
- ROCK1 (any of ROCK1, ROCK2) inhibits (-) PPP1R12A
- PPP1R12A inhibits (-) MYL9
- RAF1 activates (+) MAP2K1
- MAP2K1 (any of MAP2K1, MAP2K2) activates (+) MAPK1
- MAPK1 (any of MAPK1, MAPK3) activates (+) CREB3; CREB3 CREBBP
- ORAI1 activates (+) Ion transport
- GRIN3A (any of GRIN3A, GRIN3B, GRIN1, GRIN2A, GRIN2B, GRIN2C, GRIN2D) activates (+) Ion transport
- GRIA1 (any of GRIA1, GRIA2, GRIA3, GRIA4) activates (+) Ion transport
- ATP1B4 FXYD1 (any of ATP1B4, ATP1A1, ATP1A2, ATP1A3, ATP1A4, ATP1B1, ATP1B2, ATP1B3, FXYD2, FXYD1) activates (+) Ion transport
- SOX9 activates (+) AMH
- AMH activates (+) Gonadal differentiation
- PPARA activates (+) ACOX1
- ACOX1 (any of ACOX1, ACOX3) activates (+) Fatty acid metabolism
- PDE3A (any of PDE3A, PDE3B, PDE4A, PDE4B, PDE4C, PDE4D) activates (+) Angiogenesis
- ATP2B1 (any of ATP2B1, ATP2B2, ATP2B3, ATP2B4) activates (+) Ion transport
- RYR2 activates (+) Ion transport
- CFTR activates (+) Ion transport
- CACNA1C (any of CACNA1C, CACNA1D, CACNA1F, CACNA1S) activates (+) Ion transport
- SLC9A1 activates (+) Ion transport
- NFKBIA NFKB1 (any of NFKBIA, NFKB1, RELA) activates (+) Host-virus interaction / Apoptosis
- PPP1R1B inhibits (-) PPP1CA
- PPP1CA (any of PPP1CA, PPP1CB, PPP1CC) inhibits (-) CREB3; CREB3 CREBBP
- CREB3 CREBBP (any of CREB3, CREB1, CREB3L4, CREB3L2, CREB3L3, CREB3L1, CREB5, CREBBP, EP300) activates (+) Unfolded protein response / Biological rhythms / Transcription regulation
- CREB3 (any of CREB3, CREB1, CREB3L4, CREB3L2, CREB3L3, CREB3L1, CREB5) activates (+) BDNF; FOS; JUN
- JUN activates (+) Transcription regulation
- HCN4 (any of HCN4, HCN2) activates (+) Ion transport

Genes (195): ACOX1, ACOX3, ADCY1, ADCY10, ADCY2, ADCY3, ADCY4, ADCY5, ADCY6, ADCY7, ADCY8, ADCY9, ADCYAP1R1, ADORA1, ADORA2A, ADRB1, ADRB2, AFDN, AKT1, AKT2, AKT3, AMH, ARAP3, ATP1A1, ATP1A2, ATP1A3, ATP1A4, ATP1B1, ATP1B2, ATP1B3, ATP1B4, ATP2B1, ATP2B2, ATP2B3, ATP2B4, BAD, BDNF, BRAF, CACNA1C, CACNA1D, CACNA1F, CACNA1S, CALM1, CALM2, CALM3, CALML3, CALML5, CALML6, CAMK2A, CAMK2B, CAMK2D, CAMK2G, CAMK4, CFTR, CHRM1, CHRM2, CNGA1, CNGA2, CNGA3, CNGA4, CNGB1, CNGB3, CREB1, CREB3, CREB3L1, CREB3L2, CREB3L3, CREB3L4, CREB5, CREBBP, DRD1, DRD2, DRD5, EDNRA, EP300, F2R, FFAR2, FOS, FSHB, FSHR, FXYD1, FXYD2, GABBR1, GABBR2, GHRL, GHSR, GIPR, GLI1, GLI3, GLP1R, GNAI1, GNAI2, GNAI3, GNAS, GPR119, GRIA1, GRIA2, GRIA3, GRIA4, GRIN1, GRIN2A, GRIN2B, GRIN2C, GRIN2D, GRIN3A, GRIN3B, HCAR1, HCAR2, HCAR3, HCN2, HCN4, HHIP, HTR1A, HTR1B, HTR1D, HTR1E, HTR1F, HTR4, HTR6, JUN, MAP2K1, MAP2K2, MAPK1, MAPK10, MAPK3, MAPK8, MAPK9, MC2R, MYL9, NFATC1, NFKB1, NFKBIA, NPR1, NPY, NPY1R, ORAI1, OXTR, PAK1, PDE3A, PDE3B, PDE4A, PDE4B, PDE4C, PDE4D, PIK3CA, PIK3CB, PIK3CD, PIK3CG, PIK3R1, PIK3R2, PIK3R3, PIK3R5, PLCE1, PLD1, PLD2, PLN, PPARA, PPP1CA, PPP1CB, PPP1CC, PPP1R12A, PPP1R1B, PRKACA, PRKACB, PRKACG, PTCH1, PTGER2, PTGER3, RAC1, RAC2, RAC3, RAF1, RAP1A, RAP1B, RAPGEF3, RAPGEF4, RELA, RHOA, ROCK1, ROCK2, RRAS, RRAS2, RYR2, SLC9A1, SOX9, SSTR1, SSTR2, SSTR5, SUCNR1, TIAM1, TSHR, VAV1, VAV2, VAV3, VIPR2